Relations of Homo sapiens SUCLG2-DT in Comparative Toxicogenomics Database, through Pathway Commons

SUCLG2-DT is affected by aflatoxin B1 [PMID 30157460]; perfluorooctanoic acid [PMID 37738295].